# Transferred to 1.14.14.105
EC 1.14.13.76
Class: Oxidoreductases > Acting on paired donors, with incorporation or reduction of molecular oxygen > With NADH or NADPH as one donor, and incorporation of one atom of oxygen into the other donor

Comment
- Transferred entry: taxane 10beta-hydroxylase. Now EC 1.14.14.105, taxane 10beta-hydroxylase

History
- EC 1.14.13.76 created 2002, deleted 2018
